raffinose:raffinose 1F-alpha-D-galactosyltransferase
KEGG reaction R00039

[Equation]
2 Raffinose <=> Lychnose + Sucrose

[Compounds]
  Sucrose (C00089, C12H22O11)
  Raffinose (C00492, C18H32O16)
  Lychnose (C08242, C24H42O21)

[Substrate-product pairs]
  Sucrose / Raffinose (RC00059)
  Raffinose / Lychnose (RC00059)

[Enzymes]
  raffinose---raffinose alpha-galactosyltransferase (EC 2.4.1.166)

[Comment]
  Same as: R06139

[Cross-references]
  RHEA: 14128
